SynGO synapse annotation of Rgs14
Organism: Mus musculus
Type: Gene Ontology causal activity model
Rationale: Fig.2: "Loss of RGS14 allows for induction of nascent LTP in CA2 neurons following high-frequency stimulation that is blocked by a specific MEK inhibitor." - "However, CA2 neurons differ from their neighboring neurons by their curious lack of plasticity following synaptic stimulation to Schaffer collateral synapses (7). We discovered that the loss of RGS14 confers to CA2 neurons a robust capacity for this type of plasticity (Fig. 2C), whereas CA2 neurons from wild-type animals exhibited little LTP following HFS as expected. On the other hand, both the RGS14-KO and WT mice displayed normal LTP in CA1 neurons assessed in field potentials (Fig. 2E). The basal synaptic transmission in CA2 and CA1 neurons was also normal in both WT and KO animals (Fig. S3). Hence, RGS14 may act as a natural brake to limit synaptic plasticity within the CA2 following stimulation." - "We find that the MEK inhibitor U0126 completely prevented this robust LTP induction in CA2 neurons (Fig. 2D), thus implicating RGS14 as a suppressor of MAP kinase signaling in this process. The MEK inhibitor also blocked LTP in CA1 neurons (Fig. 2F), as expected (24), suggesting a key role for MEK/ERK signaling in the regulation of LTP in both CA2 and CA1 neurons.". Experimental description: - "To determine RGS14 functions in brain and hippocampal physiology, we characterized a novel line of knockout mice lacking full-length RGS14 (RGS14-KO) generated by inserting a LacZ/Neo cassette that deletes exons 2-7 of the RGS14 gene "

Annotated activities:
1. activity of Rgs14 [knockout, patch-clamp recording: PMID 28776200]
   part of: modulation of chemical synaptic transmission (occurs in glutamatergic synapse (part of hippocampal formation)) [PMID 28776200]

Gene products: Rgs14